MIR4492 (Homo sapiens): relations recorded in Comparative Toxicogenomics Database

MIR4492 is affected by cisplatin [PMID 27392435]; paracetamol [PMID 28545106].